1,2-bis(2-aminophenoxy)ethane N,N,N',N'-tetraacetic acid acetoxymethyl ester (part 1 of 2)
Mus musculus, Comparative Toxicogenomics Database, MeSH C070379

1,2-bis(2-aminophenoxy)ethane N,N,N',N'-tetraacetic acid acetoxymethyl ester results in decreased expression of mRNA:
- Bglap, Runx2, Sp7 (PMID 32220932)
- Fos, Jun, Myc (PMID 11353138)

1,2-bis(2-aminophenoxy)ethane N,N,N',N'-tetraacetic acid acetoxymethyl ester results in increased expression of mRNA:
- Acan, Sox9 (PMID 32220932)

1,2-bis(2-aminophenoxy)ethane N,N,N',N'-tetraacetic acid acetoxymethyl ester results in increased expression of protein:
- Kdr (PMID 21647420)
- Sox9 (PMID 32220932)

Interactions in context:
- 1,2-bis(2-aminophenoxy)ethane N,N,N',N'-tetraacetic acid acetoxymethyl ester affects the reaction [[Cadmium co-treated with TNFSF11 protein co-treated with CSF1R protein] affects the expression of ACP5 protein] (PMID 32522522)
- 1,2-bis(2-aminophenoxy)ethane N,N,N',N'-tetraacetic acid acetoxymethyl ester inhibits the reaction [Cadmium Chloride affects the localization of AIFM1 protein] (PMID 36731763)
- 1,2-bis(2-aminophenoxy)ethane N,N,N',N'-tetraacetic acid acetoxymethyl ester inhibits the reaction [Cadmium Chloride results in increased phosphorylation of and results in increased activity of AKT1 protein] (PMID 21544200)
- 1,2-bis(2-aminophenoxy)ethane N,N,N',N'-tetraacetic acid acetoxymethyl ester inhibits the reaction [Cadmium results in increased phosphorylation of AKT1 protein] (PMID 26248512)
- 1,2-bis(2-aminophenoxy)ethane N,N,N',N'-tetraacetic acid acetoxymethyl ester inhibits the reaction [Clioquinol results in decreased expression of ATP2A2 mRNA] (PMID 33511738)
- 1,2-bis(2-aminophenoxy)ethane N,N,N',N'-tetraacetic acid acetoxymethyl ester inhibits the reaction [Clioquinol results in decreased expression of ATP2A2 protein] (PMID 33511738)
- 1,2-bis(2-aminophenoxy)ethane N,N,N',N'-tetraacetic acid acetoxymethyl ester affects the reaction [[Cadmium co-treated with TNFSF11 protein co-treated with CSF1R protein] affects the expression of CAR2 protein] (PMID 32522522)
- 1,2-bis(2-aminophenoxy)ethane N,N,N',N'-tetraacetic acid acetoxymethyl ester inhibits the reaction [bisphenol A results in increased expression of and results in increased cleavage of CASP3 protein] (PMID 26096086)
- 1,2-bis(2-aminophenoxy)ethane N,N,N',N'-tetraacetic acid acetoxymethyl ester inhibits the reaction [Cadmium Chloride results in increased activity of CASP3 protein] (PMID 18850067)
- 1,2-bis(2-aminophenoxy)ethane N,N,N',N'-tetraacetic acid acetoxymethyl ester inhibits the reaction [ferric ammonium citrate results in increased cleavage of CASP3 protein] (PMID 27481217)
- 1,2-bis(2-aminophenoxy)ethane N,N,N',N'-tetraacetic acid acetoxymethyl ester inhibits the reaction [Maprotiline results in increased activity of CASP3 protein] (PMID 23219590)
- 1,2-bis(2-aminophenoxy)ethane N,N,N',N'-tetraacetic acid acetoxymethyl ester inhibits the reaction [Cadmium Chloride results in increased activity of CASP9 protein] (PMID 18850067)
- 1,2-bis(2-aminophenoxy)ethane N,N,N',N'-tetraacetic acid acetoxymethyl ester inhibits the reaction [cypermethrin results in increased expression of CGA mRNA] (PMID 28731686)
- 1,2-bis(2-aminophenoxy)ethane N,N,N',N'-tetraacetic acid acetoxymethyl ester affects the reaction [[Cadmium co-treated with TNFSF11 protein co-treated with CSF1R protein] affects the expression of NFATC1 protein] (PMID 32522522)
- 1,2-bis(2-aminophenoxy)ethane N,N,N',N'-tetraacetic acid acetoxymethyl ester inhibits the reaction [cypermethrin results in increased expression of CYP11A1 mRNA] (PMID 28731686, 35931855)
- 1,2-bis(2-aminophenoxy)ethane N,N,N',N'-tetraacetic acid acetoxymethyl ester inhibits the reaction [rutecarpine results in increased activity of and results in increased expression of CYP1A1 protein] (PMID 19853001)
- 1,2-bis(2-aminophenoxy)ethane N,N,N',N'-tetraacetic acid acetoxymethyl ester inhibits the reaction [rutecarpine results in increased expression of CYP1A1 mRNA] (PMID 19853001)
- 1,2-bis(2-aminophenoxy)ethane N,N,N',N'-tetraacetic acid acetoxymethyl ester inhibits the reaction [Cadmium results in increased expression of DDIT3 protein] (PMID 19442655)
- 1,2-bis(2-aminophenoxy)ethane N,N,N',N'-tetraacetic acid acetoxymethyl ester inhibits the reaction [ferric ammonium citrate results in decreased phosphorylation of DNM1L protein] (PMID 27481217)
- 1,2-bis(2-aminophenoxy)ethane N,N,N',N'-tetraacetic acid acetoxymethyl ester inhibits the reaction [cypermethrin results in increased expression of EGR1 protein] (PMID 29149324)
- 1,2-bis(2-aminophenoxy)ethane N,N,N',N'-tetraacetic acid acetoxymethyl ester inhibits the reaction [Cadmium Chloride results in increased phosphorylation of EIF4EBP1 protein] (PMID 21544200)
- 1,2-bis(2-aminophenoxy)ethane N,N,N',N'-tetraacetic acid acetoxymethyl ester inhibits the reaction [[ENPP2 protein co-treated with Capsaicin] results in increased abundance of lysophosphatidic acid] (PMID 19014389)
- 1,2-bis(2-aminophenoxy)ethane N,N,N',N'-tetraacetic acid acetoxymethyl ester inhibits the reaction [Cadmium Chloride results in increased expression of FOS mRNA] (PMID 11353138)
- 1,2-bis(2-aminophenoxy)ethane N,N,N',N'-tetraacetic acid acetoxymethyl ester inhibits the reaction [cypermethrin results in increased expression of FOS protein] (PMID 29149324)
- 1,2-bis(2-aminophenoxy)ethane N,N,N',N'-tetraacetic acid acetoxymethyl ester inhibits the reaction [cypermethrin results in increased expression of FSHB mRNA] (PMID 28731686)
- 1,2-bis(2-aminophenoxy)ethane N,N,N',N'-tetraacetic acid acetoxymethyl ester inhibits the reaction [cypermethrin results in increased secretion of FSHB protein] (PMID 28731686)
- 1,2-bis(2-aminophenoxy)ethane N,N,N',N'-tetraacetic acid acetoxymethyl ester inhibits the reaction [Lipopolysaccharides results in increased expression of FTH1 mRNA] (PMID 27246103)
- 1,2-bis(2-aminophenoxy)ethane N,N,N',N'-tetraacetic acid acetoxymethyl ester inhibits the reaction [histamine trifluoromethyl-toluidide results in increased activity of HRH1 protein] (PMID 18508907)
- 1,2-bis(2-aminophenoxy)ethane N,N,N',N'-tetraacetic acid acetoxymethyl ester inhibits the reaction [[Fluoxetine results in increased activity of HTR2B protein] which results in increased phosphorylation of MAPK1 protein] (PMID 18758753)
- 1,2-bis(2-aminophenoxy)ethane N,N,N',N'-tetraacetic acid acetoxymethyl ester inhibits the reaction [[Fluoxetine results in increased activity of HTR2B protein] which results in increased phosphorylation of MAPK3 protein] (PMID 18758753)
- 1,2-bis(2-aminophenoxy)ethane N,N,N',N'-tetraacetic acid acetoxymethyl ester inhibits the reaction [[Lipopolysaccharides co-treated with aluminum sulfate] results in increased secretion of IL1B protein] (PMID 24158569)
- 1,2-bis(2-aminophenoxy)ethane N,N,N',N'-tetraacetic acid acetoxymethyl ester inhibits the reaction [[Lipopolysaccharides co-treated with nickel chloride] results in increased secretion of IL1B protein] (PMID 24158569)
- 1,2-bis(2-aminophenoxy)ethane N,N,N',N'-tetraacetic acid acetoxymethyl ester inhibits the reaction [perfluorooctane sulfonic acid results in increased expression of IL1B mRNA] (PMID 34006824)
- 1,2-bis(2-aminophenoxy)ethane N,N,N',N'-tetraacetic acid acetoxymethyl ester inhibits the reaction [perfluorooctane sulfonic acid results in increased secretion of IL1B protein] (PMID 34006824)
- 1,2-bis(2-aminophenoxy)ethane N,N,N',N'-tetraacetic acid acetoxymethyl ester inhibits the reaction [bisphenol A results in increased expression of IL4 protein] (PMID 12709020)
- 1,2-bis(2-aminophenoxy)ethane N,N,N',N'-tetraacetic acid acetoxymethyl ester inhibits the reaction [nonylphenol results in increased expression of IL4 protein] (PMID 12709020)
- 1,2-bis(2-aminophenoxy)ethane N,N,N',N'-tetraacetic acid acetoxymethyl ester inhibits the reaction [Antimycin A results in increased expression of and results in increased secretion of IL6 protein] (PMID 21381053)
- 1,2-bis(2-aminophenoxy)ethane N,N,N',N'-tetraacetic acid acetoxymethyl ester inhibits the reaction [di-n-butyltin results in increased expression of IL6 mRNA] (PMID 24631921)
- 1,2-bis(2-aminophenoxy)ethane N,N,N',N'-tetraacetic acid acetoxymethyl ester inhibits the reaction [perfluorooctane sulfonic acid results in increased expression of IL6 mRNA] (PMID 34006824)
- 1,2-bis(2-aminophenoxy)ethane N,N,N',N'-tetraacetic acid acetoxymethyl ester inhibits the reaction [perfluorooctane sulfonic acid results in increased secretion of IL6 protein] (PMID 34006824)
- 1,2-bis(2-aminophenoxy)ethane N,N,N',N'-tetraacetic acid acetoxymethyl ester inhibits the reaction [Cadmium Chloride results in increased phosphorylation of ITPR1 protein] (PMID 36731763)
- 1,2-bis(2-aminophenoxy)ethane N,N,N',N'-tetraacetic acid acetoxymethyl ester inhibits the reaction [Cadmium Chloride results in increased expression of JUN mRNA] (PMID 11353138)
- 1,2-bis(2-aminophenoxy)ethane N,N,N',N'-tetraacetic acid acetoxymethyl ester inhibits the reaction [cypermethrin results in increased expression of JUN protein] (PMID 29149324)
- 1,2-bis(2-aminophenoxy)ethane N,N,N',N'-tetraacetic acid acetoxymethyl ester inhibits the reaction [Corticosterone results in decreased expression of KDR protein] (PMID 21647420)
- 1,2-bis(2-aminophenoxy)ethane N,N,N',N'-tetraacetic acid acetoxymethyl ester inhibits the reaction [cypermethrin results in increased expression of LHB mRNA] (PMID 28731686)
- 1,2-bis(2-aminophenoxy)ethane N,N,N',N'-tetraacetic acid acetoxymethyl ester inhibits the reaction [cypermethrin results in increased secretion of LHB protein] (PMID 28731686)
- 1,2-bis(2-aminophenoxy)ethane N,N,N',N'-tetraacetic acid acetoxymethyl ester inhibits the reaction [Cadmium Chloride results in increased phosphorylation of MAP2K1 protein] (PMID 11858940)
- 1,2-bis(2-aminophenoxy)ethane N,N,N',N'-tetraacetic acid acetoxymethyl ester inhibits the reaction [Cadmium Chloride results in increased activity of MAPK1 protein] (PMID 18850067)
- 1,2-bis(2-aminophenoxy)ethane N,N,N',N'-tetraacetic acid acetoxymethyl ester inhibits the reaction [Cadmium Chloride results in increased phosphorylation of and results in increased activity of MAPK1 protein] (PMID 21544200)
- 1,2-bis(2-aminophenoxy)ethane N,N,N',N'-tetraacetic acid acetoxymethyl ester inhibits the reaction [Cadmium results in increased phosphorylation of MAPK1 protein] (PMID 26248512)
- 1,2-bis(2-aminophenoxy)ethane N,N,N',N'-tetraacetic acid acetoxymethyl ester inhibits the reaction [cypermethrin results in increased phosphorylation of and results in increased activity of MAPK1 protein] (PMID 29149324)
- 1,2-bis(2-aminophenoxy)ethane N,N,N',N'-tetraacetic acid acetoxymethyl ester inhibits the reaction [desnitroimidacloprid results in increased phosphorylation of MAPK1 protein] (PMID 12460746)
- 1,2-bis(2-aminophenoxy)ethane N,N,N',N'-tetraacetic acid acetoxymethyl ester inhibits the reaction [Maprotiline results in increased phosphorylation of MAPK1 protein] (PMID 23219590)
- 1,2-bis(2-aminophenoxy)ethane N,N,N',N'-tetraacetic acid acetoxymethyl ester inhibits the reaction [Cadmium Chloride results in increased phosphorylation of and results in increased activity of MAPK14 protein] (PMID 21544200)
- 1,2-bis(2-aminophenoxy)ethane N,N,N',N'-tetraacetic acid acetoxymethyl ester inhibits the reaction [Cadmium Chloride results in increased activity of MAPK3 protein] (PMID 18850067)
- 1,2-bis(2-aminophenoxy)ethane N,N,N',N'-tetraacetic acid acetoxymethyl ester inhibits the reaction [Cadmium Chloride results in increased phosphorylation of and results in increased activity of MAPK3 protein] (PMID 21544200)
- 1,2-bis(2-aminophenoxy)ethane N,N,N',N'-tetraacetic acid acetoxymethyl ester inhibits the reaction [Cadmium Chloride results in increased phosphorylation of MAPK3 protein] (PMID 11858940)
- 1,2-bis(2-aminophenoxy)ethane N,N,N',N'-tetraacetic acid acetoxymethyl ester inhibits the reaction [Cadmium results in increased phosphorylation of MAPK3 protein] (PMID 26248512)
- 1,2-bis(2-aminophenoxy)ethane N,N,N',N'-tetraacetic acid acetoxymethyl ester inhibits the reaction [cypermethrin results in increased phosphorylation of and results in increased activity of MAPK3 protein] (PMID 29149324)
- 1,2-bis(2-aminophenoxy)ethane N,N,N',N'-tetraacetic acid acetoxymethyl ester inhibits the reaction [desnitroimidacloprid results in increased phosphorylation of MAPK3 protein] (PMID 12460746)
- 1,2-bis(2-aminophenoxy)ethane N,N,N',N'-tetraacetic acid acetoxymethyl ester inhibits the reaction [Maprotiline results in increased phosphorylation of MAPK3 protein] (PMID 23219590)
- 1,2-bis(2-aminophenoxy)ethane N,N,N',N'-tetraacetic acid acetoxymethyl ester inhibits the reaction [Cadmium Chloride results in increased phosphorylation of and results in increased activity of MAPK8 protein] (PMID 21544200)
- 1,2-bis(2-aminophenoxy)ethane N,N,N',N'-tetraacetic acid acetoxymethyl ester inhibits the reaction [Cadmium results in increased phosphorylation of MAPK8 protein] (PMID 15254339, 26248512)
- 1,2-bis(2-aminophenoxy)ethane N,N,N',N'-tetraacetic acid acetoxymethyl ester inhibits the reaction [Cadmium Chloride results in increased phosphorylation of and results in increased activity of MAPK9 protein] (PMID 21544200)
- 1,2-bis(2-aminophenoxy)ethane N,N,N',N'-tetraacetic acid acetoxymethyl ester inhibits the reaction [Cadmium results in increased phosphorylation of MAPK9 protein] (PMID 15254339, 26248512)
- 1,2-bis(2-aminophenoxy)ethane N,N,N',N'-tetraacetic acid acetoxymethyl ester inhibits the reaction [Cadmium Chloride results in increased expression of MCU mRNA] (PMID 36731763)
- 1,2-bis(2-aminophenoxy)ethane N,N,N',N'-tetraacetic acid acetoxymethyl ester inhibits the reaction [Cadmium Chloride results in increased expression of MCU protein] (PMID 36731763)
- 1,2-bis(2-aminophenoxy)ethane N,N,N',N'-tetraacetic acid acetoxymethyl ester inhibits the reaction [Cadmium Chloride results in increased expression of MCUR1 mRNA] (PMID 36731763)
- 1,2-bis(2-aminophenoxy)ethane N,N,N',N'-tetraacetic acid acetoxymethyl ester inhibits the reaction [Cadmium Chloride results in increased expression of MCUR1 protein] (PMID 36731763)
- 1,2-bis(2-aminophenoxy)ethane N,N,N',N'-tetraacetic acid acetoxymethyl ester inhibits the reaction [tri-o-cresyl phosphate results in increased expression of and results in increased phosphorylation of MLKL protein] (PMID 38653376)
- 1,2-bis(2-aminophenoxy)ethane N,N,N',N'-tetraacetic acid acetoxymethyl ester inhibits the reaction [Cadmium Chloride results in increased expression of MT1 mRNA] (PMID 11551972)
- 1,2-bis(2-aminophenoxy)ethane N,N,N',N'-tetraacetic acid acetoxymethyl ester inhibits the reaction [zinc chloride results in increased expression of MT1 mRNA] (PMID 11551972)
- 1,2-bis(2-aminophenoxy)ethane N,N,N',N'-tetraacetic acid acetoxymethyl ester inhibits the reaction [Cadmium Chloride results in increased phosphorylation of MTOR protein] (PMID 21544200)
- 1,2-bis(2-aminophenoxy)ethane N,N,N',N'-tetraacetic acid acetoxymethyl ester inhibits the reaction [Cadmium Chloride results in increased expression of MYC mRNA] (PMID 11353138)
- 1,2-bis(2-aminophenoxy)ethane N,N,N',N'-tetraacetic acid acetoxymethyl ester inhibits the reaction [mitochondrial uncoupler BAM15 inhibits the reaction [lipopolysaccharide, E coli O55-B5 results in increased phosphorylation of NFKBIA protein]] (PMID 33524445)
- 1,2-bis(2-aminophenoxy)ethane N,N,N',N'-tetraacetic acid acetoxymethyl ester inhibits the reaction [Niclosamide inhibits the reaction [lipopolysaccharide, E coli O55-B5 results in increased phosphorylation of NFKBIA protein]] (PMID 33524445)
- 1,2-bis(2-aminophenoxy)ethane N,N,N',N'-tetraacetic acid acetoxymethyl ester inhibits the reaction [perfluorooctane sulfonic acid results in increased degradation of NFKBIA protein] (PMID 34006824)
- 1,2-bis(2-aminophenoxy)ethane N,N,N',N'-tetraacetic acid acetoxymethyl ester inhibits the reaction [tri-o-cresyl phosphate results in decreased expression of NMNAT2 protein] (PMID 38653376)
- 1,2-bis(2-aminophenoxy)ethane N,N,N',N'-tetraacetic acid acetoxymethyl ester inhibits the reaction [di-n-butyltin results in increased expression of NOS2 mRNA] (PMID 24631921)
- 1,2-bis(2-aminophenoxy)ethane N,N,N',N'-tetraacetic acid acetoxymethyl ester inhibits the reaction [Lipopolysaccharides results in increased expression of NOS2 mRNA] (PMID 27246103)
